Causal activity model. Organism: Mus musculus.

1. activity of Mycbpap [PMID 39092789]
   is causally upstream of or within centrosome cycle [PMID 39092789]

2. activity of Mycbpap [PMID 39092789]
   is causally upstream of or within spermatogenesis [PMID 39092789]

3. activity of Mycbpap [PMID 39092789]
   is causally upstream of or within nuclear envelope organization [PMID 39092789]

4. activity of Mycbpap [PMID 39092789]
   is causally upstream of or within single fertilization [PMID 39092789]

5. activity of Mycbpap [PMID 39092789]
   is causally upstream of or within cilium assembly [PMID 39092789]

6. protein binding, enabled by Mycbpap [PMID 39092789]

7. protein binding, enabled by Cfap65 [PMID 39092789]

8. protein binding, enabled by Cfap70 [PMID 39092789]

9. protein binding, enabled by Ccp110 [PMID 39092789]

Gene products: Ccp110, Cfap65, Cfap70, Mycbpap

Model: Mycbpap, Cfap65, Cfap70, Ccp110 mouse PMID:39092789